HOMER3: innate immunity interactions
Curated in InnateDB. Organism: Homo sapiens.

APP interacts with HOMER3 (physical association). protein array, PMID 21832049
HOMER3 interacts with CEBPB (physical association). coimmunoprecipitation, T cell, T-lymphocyte cell line, PMID 14645007